References for The Kunitz-type Serine Protease Inhibitor (HAI) Family (TC 8.B.13)
============================================================

Castaneda O. and Harvey AL. (2009). Discovery and characterization of cnidarian peptide toxins that affect neuronal potassium ion channels. Toxicon. 54(8):1119-24.